Fas

Organism: Homo sapiens
Source: NetPath / Institute of Bioinformatics

Steps (the source gives no order; links and order are inferred where one step's product is used by another):

Step 1: Transport
Equation: LYN [plasma membrane] -> LYN [cytoplasm]
Evidence (PubMed): 11526478
Next: step 2

Step 2: Protein cleavage
Equation: LYN -> LYN
Compartment: cytoplasm
Catalysed by: CASP3
Evidence (PubMed): 11526478

Step 3: Transport
Equation: CASP3 [cytoplasm] -> CASP3 [Nucleus]
Evidence (PubMed): 15569692
Next: step 4, step 5, step 6, step 7, step 8

Step 4: Protein cleavage
Equation: PRKDC -> PRKDC
Compartment: Nucleus
Catalysed by: CASP3
Evidence (PubMed): 8804412

Step 5: Protein cleavage
Equation: TOP1 -> TOP1
Compartment: Nucleus
Catalysed by: CASP3
Evidence (PubMed): 9933635

Step 6: Protein cleavage
Equation: NUMA1 -> NUMA1
Compartment: Nucleus
Catalysed by: CASP3
Evidence (PubMed): 9463409

Step 7: Protein cleavage
Equation: PARP1 -> PARP1
Compartment: Nucleus
Catalysed by: CASP3
Evidence (PubMed): 7774019

Step 8: Protein cleavage
Equation: EIF2AK2 -> EIF2AK2
Compartment: Nucleus
Catalysed by: CASP3
Evidence (PubMed): 11555640

Step 9: Transport
Equation: FYN [plasma membrane] -> FYN [cytoplasm]
Evidence (PubMed): 10435619
Next: step 10

Step 10: Protein cleavage
Equation: FYN -> FYN
Compartment: cytoplasm
Catalysed by: CASP3
Evidence (PubMed): 10435619

Step 11: Transport
Equation: CASP8 [cytoplasm] -> CASP8 [Nucleus]
Evidence (PubMed): 12527898
Next: step 12, step 13

Step 12: Protein cleavage
Equation: PARP1 -> PARP1
Compartment: Nucleus
Catalysed by: CASP8
Evidence (PubMed): 9740801

Step 13: Protein cleavage
Equation: EIF2AK2 -> EIF2AK2
Compartment: Nucleus
Catalysed by: CASP8
Evidence (PubMed): 11555640

Step 14: Transport
Equation: CASP8AP2 [Nucleus] -> CASP8AP2 [Mitochondrion]
Evidence (PubMed): 17245429

Step 15: Binding
Participants: FADD, FAS
Compartment: cytoplasm
Evidence (PubMed): 10235259, 8967952, 7536190, 8642271, 7538907

Step 16: Binding
Participants: DAXX, FAS
Compartment: cytoplasm
Evidence (PubMed): 17082815, 9215629

Step 17: Transport
Equation: DIABLO [Mitochondrion] -> DIABLO [cytoplasm]
Evidence (PubMed): 12011074, 11726499

Step 18: Binding
Participants: DAXX, HIPK3
Compartment: cytoplasm
Evidence (PubMed): 11034606

Step 19: Binding
Participants: FAS, RIPK1
Compartment: plasma membrane
Evidence (PubMed): 19955213, 7538908

Step 20: Binding
Participants: FAS, CASP8:FADD
Compartment: plasma membrane
Where:
  CASP8:FADD = complex of CASP8, FADD
Evidence (PubMed): 18064043, 10196099, 19935704, 12586732

Step 21: Binding
Participants: FAS, FADD:RIPK1:CASP8
Compartment: cytoplasm
Where:
  FADD:RIPK1:CASP8 = complex of FADD, RIPK1, CASP8
Evidence (PubMed): 19641134

Step 22: Transport
Equation: FADD [Nucleus] -> FADD [cytoplasm]
Evidence (PubMed): 12702765

Step 23: Binding
Participants: FAS, MET
Compartment: plasma membrane
Evidence (PubMed): 15911745

Step 24: Binding
Participants: FADD:CASP8, CFLAR
Compartment: cytoplasm
Where:
  FADD:CASP8 = complex of FADD, CASP8
Evidence (PubMed): 18635548

Step 25: Binding
Participants: FAS, EZR
Compartment: plasma membrane
Evidence (PubMed): 18064043

Step 26: Transport
Equation: BID [cytoplasm] -> BID [Mitochondrion]
Evidence (PubMed): 9727492, 9727491

Step 27: Transport
Equation: STK4 [cytoplasm] -> STK4 [Nucleus]
Evidence (PubMed): 11278283

Step 28: Transport
Equation: STK24 [cytoplasm] -> STK24 [Nucleus]
Evidence (PubMed): 12107159

Step 29: Binding
Participants: DAXX, MAP3K5
Compartment: cytoplasm
Evidence (PubMed): 11493600

Step 30: Transport
Equation: TIAL1 [Nucleus] -> TIAL1 [cytoplasm]
Evidence (PubMed): 7533298

Step 31: Binding
Participants: CFLAR, CASP8
Compartment: cytoplasm
Evidence (PubMed): 9208847, 9217161

Step 32: Binding
Participants: FAS, FAF1
Compartment: plasma membrane
Evidence (PubMed): 12702723

Step 33: Binding
Participants: FAS, HIPK3
Compartment: plasma membrane
Evidence (PubMed): 11034606

Step 34: Binding
Participants: GTF3C3, DEDD
Compartment: Nucleus
Evidence (PubMed): 11965497

Step 35: Transport
Equation: CD59 [plasma membrane] -> CD59 [cytoplasm]
Evidence (PubMed): 19037097

Step 36: Binding
Participants: BTK, FAS
Compartment: plasma membrane
Evidence (PubMed): 9880544

Step 37: Transport
Equation: DAXX [Nucleus] -> DAXX [cytoplasm]
Evidence (PubMed): 11003656

Step 38: Transport
Equation: PDCD6 [plasma membrane] -> PDCD6 [cytoplasm]
Evidence (PubMed): 11606059

Step 39: Binding
Participants: FAF1, FADD
Compartment: plasma membrane
Evidence (PubMed): 12702723

Step 40: Binding
Participants: CFLAR, TRAF2
Compartment: cytoplasm
Evidence (PubMed): 9208847, 10837247

Step 41: Binding
Participants: CASP8AP2, FADD
Compartment: cytoplasm
Evidence (PubMed): 14739003

Step 42: Binding
Participants: UBE2I, FAS
Compartment: plasma membrane
Evidence (PubMed): 9257699

Step 43: Binding
Participants: FAS, CASP8AP2
Compartment: plasma membrane
Evidence (PubMed): 10235259

Step 44: Binding
Participants: BIRC4 (XIAP), CASP3
Compartment: cytoplasm
Evidence (PubMed): 9545235

Step 45: Transport
Equation: BAX [cytoplasm] -> BAX [Mitochondrion]
Evidence (PubMed): 10751382

Step 46: Transport
Equation: DEDD [cytoplasm] -> DEDD [Nucleus]
Evidence (PubMed): 9774341

Step 47: Binding
Participants: DAXX, HSPB1
Compartment: cytoplasm
Evidence (PubMed): 11193028

Step 48: Binding
Participants: CFLAR:FADD, FAS
Compartment: plasma membrane
Where:
  CFLAR:FADD = complex of CFLAR, FADD
Evidence (PubMed): 9228018

Step 49: Binding
Participants: FADD, XPO5
Compartment: Nucleus
Evidence (PubMed): 12702765

Step 50: Binding
Participants: FADD, HIPK3
Compartment: cytoplasm
Evidence (PubMed): 11034606

Step 51: Binding
Participants: FAS, UBE1L (UBA7)
Compartment: plasma membrane
Evidence (PubMed): 8940097

Step 52: Binding
Participants: FAS, PDCD6
Compartment: plasma membrane
Evidence (PubMed): 11606059

Step 53: Binding
Participants: GTF3C3, DEDD2
Compartment: Nucleus
Evidence (PubMed): 11965497

Step 54: Binding
Participants: CASP8AP2, CASP8
Compartment: cytoplasm
Evidence (PubMed): 14739003

Step 55: Binding
Participants: FAS, CASP10:FADD
Compartment: plasma membrane
Where:
  CASP10:FADD = complex of CASP10, FADD
Evidence (PubMed): 9045686

Step 56: Binding
Participants: FADD, MBD4
Compartment: Nucleus
Evidence (PubMed): 12702765

Step 57: Binding
Participants: TIA1, FASTK
Compartment: cytoplasm
Evidence (PubMed): 7544399

Step 58: Binding
Participants: CFLAR:CASP8, FADD:FAS
Compartment: cytoplasm
Where:
  CFLAR:CASP8 = complex of CFLAR, CASP8
  FADD:FAS = complex of FADD, FAS
Evidence (PubMed): 17932036, 18635548

Step 59: Binding
Participants: FAS, FASLG
Compartment: plasma membrane
Evidence (PubMed): 12556501, 9228058, 11544314, 9126929

Step 60: Binding
Participants: CFLAR, CASP10
Compartment: cytoplasm
Evidence (PubMed): 9228018

Step 61: Transport
Equation: RELA [cytoplasm] -> RELA [Nucleus]
Evidence (PubMed): 10024361

Step 62: Transport
Equation: PTPN6 [cytoplasm] -> PTPN6 [plasma membrane]
Evidence (PubMed): 10506221

Step 63: Binding
Participants: CFLAR, FADD
Compartment: cytoplasm
Evidence (PubMed): 9208847, 9217161

Step 64: Binding
Participants: PTPN6, FAS
Compartment: plasma membrane
Evidence (PubMed): 11786908

Step 65: Binding
Participants: FADD, CASP8
Compartment: cytoplasm
Evidence (PubMed): 8681376, 9774341, 8681377, 8962078

Step 66: Binding
Participants: FADD:CASP8:EZR, FAS
Compartment: plasma membrane
Where:
  FADD:CASP8:EZR = complex of FADD, CASP8, EZR
Evidence (PubMed): 18670435

Step 67: Transport
Equation: LCK [cytoplasm] -> LCK [plasma membrane]
Evidence (PubMed): 17932036

Step 68: Transport
Equation: AIFM1 [Mitochondrion] -> AIFM1 [Nucleus]
Evidence (PubMed): 19120440

Step 69: Binding
Participants: FADD:CASP8:FAS, CASP8AP2
Compartment: cytoplasm
Where:
  FADD:CASP8:FAS = complex of FADD, CASP8, FAS
Evidence (PubMed): 10235259

Step 70: Binding
Participants: CFLAR, CASP3
Compartment: cytoplasm
Evidence (PubMed): 9208847

Step 71: Binding
Participants: CASP8AP2:CASP8, FAS:FAF1
Compartment: cytoplasm
Where:
  CASP8AP2:CASP8 = complex of CASP8AP2, CASP8
  FAS:FAF1 = complex of FAS, FAF1
Evidence (PubMed): 12702723

Step 72: Transport
Equation: TCP1 [cytoplasm] -> TCP1 [Nucleus]
Evidence (PubMed): 10978337

Step 73: Transport
Equation: ANXA4 [Nucleus] -> ANXA4 [cytoplasm]
Evidence (PubMed): 10978337

Step 74: Binding
Participants: FADD:CASP8, DAXX:FAS
Compartment: cytoplasm
Where:
  DAXX:FAS = complex of DAXX, FAS
Evidence (PubMed): 17082815

Step 75: Binding
Participants: RIPK2, CFLAR
Compartment: cytoplasm
Evidence (PubMed): 9575181

Step 76: Binding
Participants: DEDD, FADD
Compartment: Nucleus
Evidence (PubMed): 9774341

Step 77: Binding
Participants: BCL2L1, BID
Compartment: cytoplasm
Evidence (PubMed): 9727492

Step 78: Binding
Participants: EGFR, FAS
Compartment: plasma membrane
Evidence (PubMed): 12586732

Step 79: Phosphorylation
Equation: INSR -> INSR {phosphorylated}
Compartment: plasma membrane

Step 80: Protein cleavage
Equation: SATB1 -> SATB1
Compartment: cytoplasm
Catalysed by: CASP6
Evidence (PubMed): 11463840

Step 81: Protein cleavage
Equation: GLRX -> GLRX
Compartment: cytoplasm
Catalysed by: CASP3
Evidence (PubMed): 19171757

Step 82: Protein cleavage
Equation: EIF3S1 (EIF3J) -> EIF3S1 (EIF3J)
Catalysed by: CASP3
Evidence (PubMed): 10672017

Step 83: Protein cleavage
Equation: CDC2L2 (CDK11A) -> CDC2L2 (CDK11A)
Catalysed by: CASP8
Evidence (PubMed): 9632733

Step 84: Protein cleavage
Equation: BID -> BID
Catalysed by: CASP10
Evidence (PubMed): 15772077

Step 85: Phosphorylation
Equation: MAPK9 -> MAPK9 {phosphorylated}
Compartment: cytoplasm

Step 86: Protein cleavage
Equation: CDC2L1 (CDK11B) -> CDC2L1 (CDK11B)
Catalysed by: CASP8
Evidence (PubMed): 9632733

Step 87: Protein cleavage
Equation: RFC1 -> RFC1
Catalysed by: CASP3
Evidence (PubMed): 9351817

Step 88: Protein cleavage
Equation: PARP1 -> PARP1

Step 89: Protein cleavage
Equation: CAST -> CAST
Catalysed by: CASP7
Evidence (PubMed): 9705209

Step 90: Protein cleavage
Equation: CAST -> CAST
Catalysed by: CASP1
Evidence (PubMed): 9705209

Step 91: Phosphorylation
Equation: CDC2L1 (CDK11B) -> CDC2L1 (CDK11B) {phosphorylated}

Step 92: Protein cleavage
Equation: BID -> BID
Catalysed by: CASP3
Evidence (PubMed): 10364179

Step 93: Protein cleavage
Equation: PAK2 -> PAK2
Catalysed by: CASP3
Evidence (PubMed): 9391079, 9171063

Step 94: Protein cleavage
Equation: CASP3 -> CASP3
Compartment: cytoplasm
Catalysed by: CASP4
Evidence (PubMed): 9233763

Step 95: Protein cleavage
Equation: CASP9 -> CASP9

Step 96: Protein cleavage
Equation: LMNB1 -> LMNB1
Catalysed by: CASP3
Evidence (PubMed): 9811849

Step 97: Protein cleavage
Equation: PKN2 -> PKN2
Catalysed by: CASP3
Evidence (PubMed): 9368003, 9751706

Step 98: Phosphorylation
Equation: IGF1R -> IGF1R {phosphorylated}
Compartment: plasma membrane

Step 99: Protein cleavage
Equation: SRF -> SRF
Catalysed by: CASP7
Evidence (PubMed): 11387340

Step 100: Protein cleavage
Equation: NEDD4 -> NEDD4
Catalysed by: CASP6
Evidence (PubMed): 9593687

Step 101: Protein cleavage
Equation: STK3 -> STK3
Catalysed by: CASP3
Evidence (PubMed): 11278283

Step 102: Protein cleavage
Equation: VDP (USO1) -> VDP (USO1)
Compartment: cytoplasm
Catalysed by: CASP3
Evidence (PubMed): 12438416

Step 103: Protein cleavage
Equation: PARG -> PARG
Compartment: cytoplasm
Catalysed by: CASP3
Evidence (PubMed): 11053413

Step 104: Protein cleavage
Equation: GSN -> GSN
Catalysed by: CASP3
Evidence (PubMed): 9811849

Step 105: Phosphorylation
Equation: EGFR -> EGFR {phosphorylated}
Compartment: plasma membrane

Step 106: Phosphorylation
Equation: BID -> BID {phosphorylated}
Compartment: cytoplasm
Catalysed by: CSNK1A1
Evidence (PubMed): 11583622

Step 107: Protein cleavage
Equation: CDC2L2 (CDK11A) -> CDC2L2 (CDK11A)
Catalysed by: CASP3
Evidence (PubMed): 9632733

Step 108: Protein cleavage
Equation: CDC42 -> CDC42
Compartment: cytoplasm
Catalysed by: CASP7
Evidence (PubMed): 11278572

Step 109: Phosphorylation
Equation: AKT1 -> AKT1 {phosphorylated}
Compartment: cytoplasm

Step 110: Protein cleavage
Equation: STK24 -> STK24
Compartment: cytoplasm
Catalysed by: CASP3
Evidence (PubMed): 12107159

Step 111: Protein cleavage
Equation: VDP (USO1) -> VDP (USO1)
Compartment: cytoplasm
Catalysed by: CASP8
Evidence (PubMed): 12438416

Step 112: Protein cleavage
Equation: PARK2 (PRKN) -> PARK2 (PRKN)
Compartment: cytoplasm
Catalysed by: CASP8
Evidence (PubMed): 12692130

Step 113: Protein cleavage
Equation: CASP6 -> CASP6
Compartment: cytoplasm
Catalysed by: CASP3
Evidence (PubMed): 9463409

Step 114: Protein cleavage
Equation: CASP8 -> CASP8

Step 115: Protein cleavage
Equation: BID -> BID

Step 116: Protein cleavage
Equation: CASP3 -> CASP3

Step 117: Protein cleavage
Equation: MAP3K1 -> MAP3K1
Catalysed by: CASP3
Evidence (PubMed): 9576928

Step 118: Protein cleavage
Equation: CDC42 -> CDC42
Compartment: cytoplasm
Catalysed by: CASP3
Evidence (PubMed): 11278572

Step 119: Protein cleavage
Equation: UBE4B -> UBE4B
Catalysed by: CASP3
Evidence (PubMed): 11802788

Step 120: Protein cleavage
Equation: CDC2L2 (CDK11A) -> CDC2L2 (CDK11A)
Catalysed by: CASP1
Evidence (PubMed): 9632733

Step 121: Protein cleavage
Equation: BID -> BID
Compartment: cytoplasm
Catalysed by: CASP8
Evidence (PubMed): 9727492, 17932036, 10364179

Step 122: Protein cleavage
Equation: SRF -> SRF
Catalysed by: CASP8
Evidence (PubMed): 11387340

Step 123: Protein cleavage
Equation: CDC27 -> CDC27
Catalysed by: CASP3
Evidence (PubMed): 9618490

Step 124: Protein cleavage
Equation: TRAF1 -> TRAF1
Catalysed by: CASP8
Evidence (PubMed): 10692572

Step 125: Protein cleavage
Equation: NEDD4 -> NEDD4
Catalysed by: CASP1
Evidence (PubMed): 9593687

Step 126: Protein cleavage
Equation: RAC1 -> RAC1
Compartment: cytoplasm
Catalysed by: CASP3
Evidence (PubMed): 11278572

Step 127: Protein cleavage
Equation: CDC2L1 (CDK11B) -> CDC2L1 (CDK11B)
Catalysed by: CASP3
Evidence (PubMed): 9632733

Step 128: Protein cleavage
Equation: TOP1 -> TOP1
Compartment: Nucleus
Catalysed by: CASP6
Evidence (PubMed): 9933635

Step 129: Protein cleavage
Equation: CFLAR -> CFLAR
Catalysed by: CASP7
Evidence (PubMed): 9228018

Step 130: Protein cleavage
Equation: MAX -> MAX
Compartment: Nucleus
Catalysed by: CASP7
Evidence (PubMed): 11535131

Step 131: Protein cleavage
Equation: CASP3 -> CASP3
Catalysed by: AIFM1
Evidence (PubMed): 9206994

Step 132: Protein cleavage
Equation: SRP72 -> SRP72
Catalysed by: CASP1
Evidence (PubMed): 9857079

Step 133: Protein cleavage
Equation: SRF -> SRF
Catalysed by: CASP6
Evidence (PubMed): 11387340

Step 134: Phosphorylation
Equation: FASTK -> FASTK {phosphorylated}
Compartment: cytoplasm
Catalysed by: FASTK
Evidence (PubMed): 7544399

Step 135: Protein cleavage
Equation: UBE4B -> UBE4B
Catalysed by: CASP6
Evidence (PubMed): 11802788

Step 136: Phosphorylation
Equation: BID -> BID {phosphorylated}
Catalysed by: CSNK2B
Evidence (PubMed): 11583622

Step 137: Protein cleavage
Equation: STK24 -> STK24
Compartment: cytoplasm
Catalysed by: CASP7
Evidence (PubMed): 12107159

Step 138: Protein cleavage
Equation: VIM -> VIM
Compartment: cytoplasm
Catalysed by: CASP9
Evidence (PubMed): 11514563

Step 139: Protein cleavage
Equation: CAST -> CAST
Catalysed by: CASP3
Evidence (PubMed): 9705209

Step 140: Protein cleavage
Equation: DFFA -> DFFA
Catalysed by: CASP8
Evidence (PubMed): 17932036

Step 141: Phosphorylation
Equation: TIA1 -> TIA1 {phosphorylated}
Compartment: cytoplasm
Catalysed by: FASTK
Evidence (PubMed): 7544399

Step 142: Protein cleavage
Equation: STK4 -> STK4
Catalysed by: CASP3
Evidence (PubMed): 11278283

Step 143: Protein cleavage
Equation: UBE4B -> UBE4B
Catalysed by: CASP7
Evidence (PubMed): 11802788

Step 144: Protein cleavage
Equation: BMX -> BMX
Compartment: cytoplasm
Catalysed by: CASP3
Evidence (PubMed): 11278797

Step 145: Protein cleavage
Equation: RASA1 -> RASA1
Catalysed by: CASP7
Evidence (PubMed): 10200531

Step 146: Protein cleavage
Equation: RASA1 -> RASA1
Catalysed by: CASP3
Evidence (PubMed): 10200531

Step 147: Protein cleavage
Equation: MST1 -> MST1
Compartment: cytoplasm

Step 148: Protein cleavage
Equation: NEDD4 -> NEDD4
Catalysed by: CASP3
Evidence (PubMed): 9593687

Step 149: Phosphorylation
Equation: BID -> BID {phosphorylated}
Compartment: cytoplasm
Catalysed by: CSNK2A1
Evidence (PubMed): 11583622

Step 150: Protein cleavage
Equation: BCL2 -> BCL2
Compartment: cytoplasm
Catalysed by: CASP3
Evidence (PubMed): 9395403

Step 151: Protein cleavage
Equation: CASP8 -> CASP8
Compartment: cytoplasm
Catalysed by: GLRX
Evidence (PubMed): 19171757

Step 152: Protein cleavage
Equation: CASP2 -> CASP2
Compartment: cytoplasm
Catalysed by: CASP8
Evidence (PubMed): 9740801

Step 153: Phosphorylation
Equation: MAPK1 -> MAPK1 {phosphorylated}
Compartment: cytoplasm
Catalysed by: MAP2K1
Evidence (PubMed): 11600497

Step 154: Protein cleavage
Equation: SRF -> SRF
Catalysed by: CASP3
Evidence (PubMed): 11387340

Step 155: Protein cleavage
Equation: DFFA -> DFFA
Catalysed by: CASP3
Evidence (PubMed): 9811849

Step 156: Protein cleavage
Equation: NEDD4 -> NEDD4
Catalysed by: CASP7
Evidence (PubMed): 9593687

Step 157: Protein cleavage
Equation: STK24 -> STK24
Compartment: cytoplasm
Catalysed by: CASP8
Evidence (PubMed): 12107159

Step 158: Protein cleavage
Equation: SRP72 -> SRP72
Catalysed by: CASP3
Evidence (PubMed): 9857079

Step 159: Protein cleavage
Equation: EIF2AK2 -> EIF2AK2
Compartment: Nucleus
Catalysed by: CASP7
Evidence (PubMed): 11555640

Step 160: Protein cleavage
Equation: ARHGDIB -> ARHGDIB
Catalysed by: CASP3
Evidence (PubMed): 8626669

Step 161: Phosphorylation
Equation: FAS -> FAS {phosphorylated}
Compartment: plasma membrane

Step 162: Phosphorylation
Equation: CDC2L2 (CDK11A) -> CDC2L2 (CDK11A) {phosphorylated}

Step 163: Protein cleavage
Equation: CASP7 -> CASP7

Step 164: Protein cleavage
Equation: CFLAR -> CFLAR

Step 165: Protein cleavage
Equation: CDC2L1 (CDK11B) -> CDC2L1 (CDK11B)
Catalysed by: CASP1
Evidence (PubMed): 9632733

Step 166: Protein cleavage
Equation: SRF -> SRF
Catalysed by: CASP9
Evidence (PubMed): 11387340

Step 167: Protein cleavage
Equation: CFLAR -> CFLAR
Catalysed by: CASP2
Evidence (PubMed): 9228018

Step 168: Protein cleavage
Equation: EIF4B -> EIF4B
Catalysed by: CASP3
Evidence (PubMed): 10672017

Step 169: Protein cleavage
Equation: WEE1 -> WEE1
Catalysed by: CASP3
Evidence (PubMed): 9618490

Step 170: Phosphorylation
Equation: MAPK3 -> MAPK3 {phosphorylated}
Compartment: cytoplasm
Catalysed by: MAP2K1
Evidence (PubMed): 11600497

Step 171: Protein cleavage
Equation: PKN1 -> PKN1
Catalysed by: CASP3
Evidence (PubMed): 9751706

Step 172: Protein cleavage
Equation: PLEC1 -> PLEC1
Catalysed by: CASP8
Evidence (PubMed): 10891503

Step 173: Protein cleavage
Equation: RAC1 -> RAC1
Compartment: cytoplasm
Catalysed by: CASP7
Evidence (PubMed): 11278572

Step 174: Protein cleavage
Equation: SPTAN1 -> SPTAN1
Catalysed by: CASP3
Evidence (PubMed): 9811849

Step 175: Phosphorylation
Equation: RAF1 -> RAF1 {phosphorylated}
Compartment: cytoplasm

Step 176: Protein cleavage
Equation: CFLAR -> CFLAR
Catalysed by: CASP6
Evidence (PubMed): 9228018

Step 177: Phosphorylation
Equation: BID -> BID {phosphorylated}
Catalysed by: CSNK1E
Evidence (PubMed): 11583622

Step 178: Protein cleavage
Equation: PSME3 -> PSME3
Catalysed by: CASP7
Evidence (PubMed): 11859414

Step 179: Protein cleavage
Equation: CASP3 -> CASP3
Catalysed by: CASP8
Evidence (PubMed): 10364179, 18635548

Step 180: Protein cleavage
Equation: ROCK1 -> ROCK1
Compartment: cytoplasm
Catalysed by: CASP3
Evidence (PubMed): 11283607

Step 181: Protein cleavage
Equation: RIPK1 -> RIPK1
Compartment: cytoplasm
Catalysed by: CASP8
Evidence (PubMed): 10692573

Step 182: Phosphorylation
Equation: EIF2S1 -> EIF2S1 {phosphorylated}
Compartment: Nucleus

Step 183: Phosphorylation
Equation: MAPK14 -> MAPK14 {phosphorylated}

Step 184: Phosphorylation
Equation: MAPK3 -> MAPK3 {phosphorylated}
Compartment: cytoplasm
Catalysed by: MAP2K2
Evidence (PubMed): 11600497

Step 185: Phosphorylation
Equation: MET -> MET {phosphorylated}
Compartment: plasma membrane

Step 186: Protein cleavage
Equation: CASP7 -> CASP7
Compartment: cytoplasm
Catalysed by: CASP8
Evidence (PubMed): 9740801

Step 187: Protein cleavage
Equation: PSME3 -> PSME3
Catalysed by: CASP3
Evidence (PubMed): 11859414

Step 188: Phosphorylation
Equation: MAPK8 -> MAPK8 {phosphorylated}
Compartment: cytoplasm

Step 189: Protein cleavage
Equation: PRKCD -> PRKCD
Compartment: cytoplasm
Catalysed by: CASP8
Evidence (PubMed): 9740801

Step 190: Phosphorylation
Equation: MAPK1 -> MAPK1 {phosphorylated}
Compartment: cytoplasm
Catalysed by: MAP2K2
Evidence (PubMed): 11600497

Step 191: Protein cleavage
Equation: CFLAR -> CFLAR
Catalysed by: CASP10
Evidence (PubMed): 9228018

Step 192: Protein cleavage
Equation: CASP8 -> CASP8
Catalysed by: CASP8
Evidence (PubMed): 9184224

Step 193: Ubiquitination
Equation: CFLAR -> CFLAR {ubiquitinated lysine}

Step 194: Protein cleavage
Equation: TRAF3 -> TRAF3
Catalysed by: CASP3
Evidence (PubMed): 11261798

Step 195: Phosphorylation
Equation: GSK3B -> GSK3B {phosphorylated}

Step 196: Protein cleavage
Equation: NUMA1 -> NUMA1
Compartment: cytoplasm
Catalysed by: CASP6
Evidence (PubMed): 9463409

Step 197: Protein cleavage
Equation: CFLAR -> CFLAR
Catalysed by: CASP8
Evidence (PubMed): 9228018

Step 198: Protein cleavage
Equation: CFLAR -> CFLAR
Catalysed by: CASP3
Evidence (PubMed): 9228018

Participating genes (116): AIFM1, AKT1, ANXA4, ARHGDIB, BAX, BCL2, BCL2L1, BID, BMX, BTK, CASP1, CASP10, CASP2, CASP3, CASP4, CASP6, CASP7, CASP8, CASP8AP2, CASP9, CAST, CD59, CDC27, CDC42, CDK11A, CDK11B, CFLAR, CSNK1A1, CSNK1E, CSNK2A1, CSNK2B, DAXX, DEDD, DEDD2, DFFA, DIABLO, EGFR, EIF2AK2, EIF2S1, EIF3J, EIF4B, EZR, FADD, FAF1, FAS, FASLG, FASTK, FYN, GLRX, GSK3B, GSN, GTF3C3, HIPK3, HSPB1, IGF1R, INSR, LCK, LMNB1, LYN, MAP2K1, MAP2K2, MAP3K1, MAP3K5, MAPK1, MAPK14, MAPK3, MAPK8, MAPK9, MAX, MBD4, MET, MST1, NEDD4, NUMA1, PAK2, PARG, PARP1, PDCD6, PKN1, PKN2, PLEC, PRKCD, PRKDC, PRKN, PSME3, PTPN6, RAC1, RAF1, RASA1, RELA, RFC1, RIPK1, RIPK2, ROCK1, SATB1, SPTAN1, SRF, SRP72, STK24, STK3, STK4, TCP1, TIA1, TIAL1, TOP1, TRAF1, TRAF2, TRAF3, UBA7, UBE2I, UBE4B, USO1, VIM, WEE1, XIAP, XPO5